Candidate Homo sapiens genes, from OCR of the figure and alias matching: IKBKB, CHUK, IKBKG, PRKAG2, PRKAA1, PRKAA2, PRKAB1, PRKAB2, PRKAG1, PRKAG3, NFKBIA, NFKB1, NFKB2, REL, RELA, RELB, IL6, TNF, IL1A, IL1B

Caption: Curcumin inhibits the production of pro-inflammatory cytokine by targeting the NF-κB pathway. Curcumin targets NF-κB signaling through inhibiting activation of IKKβ, enhancing expression or stability of IκBα, activating AMPK, and targeting P65.
Paper: The Inhibitory Effect of Curcumin on Virus-Induced Cytokine Storm and Its Potential Use in the Associated Severe Pneumonia. Ziteng Liu, et al. Front Cell Dev Biol. 2020;8:479. PMC7303286, F2
Pathway figure: Curcumin inhibits the production of pro-inflammatory cytokine by targeting the NFKB pathway
